Source: MetaCyc pathway diagram

Processes:
1. PRPP + H2O + gln <=> glu + diphosphate + 5-phospho-β-D-ribosylamine
   catalysed by: PurF (needs or is activated by GTP, Mg2+, GDP) (inhibited by L-2-amino-4-oxo-5-chloropentanoate, GMP, IMP, ADP, p-mercuribenzoate, AMP, iodoacetamide, XMP, 6-diazo-5-oxonorleucine); Ade4 (needs or is activated by Mg2+) (inhibited by ATP, ADP, Co2+, GTP, Ca2+, Zn2+, AMP, ITP, Fe2+); Ade4 (needs or is activated by Mg2+) (inhibited by ATP, ITP, AMP, ADP, Fe2+, Zn2+, Ca2+, Co2+, GTP); ATase
2. ATP + 5-phospho-β-D-ribosylamine + gly => phosphate + ADP + H+ + GAR
   catalysed by: bifunctional purine biosynthetic protein ADE5,7 (needs or is activated by Mg2+, K+) (inhibited by AMP); GART [cytoplasm]; PurD (inhibited by β-alanine, 5-phospho-β-D-ribosylamine, adenosine 5'[β,γ-methylene]triphosphate)
3. a 10-formyltetrahydrofolate + GAR <=> a tetrahydrofolate + FGAR + H+
   catalysed by: GART [cytoplasm]; PurN (inhibited by N10-(bromoacetyl)-5,8-dideazafolate, N10-formyl-2,4-diaminodideazafolate, β-thiogardideazafolate); Ade8
4. ATP + GAR + formate => phosphate + H+ + ADP + FGAR
   catalysed by: PurT
5. ATP + gln + H2O + FGAR => glu + phosphate + ADP + FGAM + H+
   catalysed by: Ade6 [cytoplasm]; PurL; FGAMS [cytoplasm]
6. FGAM + ATP => H+ + phosphate + AIR + ADP
   catalysed by: GART [cytoplasm]; PurM (needs or is activated by Mg2+, K+) (inhibited by ADP, AIR, phosphate); bifunctional purine biosynthetic protein ADE5,7 (needs or is activated by Mg2+, K+) (inhibited by AMP)

Pathway name: superpathway of 5-aminoimidazole ribonucleotide biosynthesis

Identifier: PWY-6277
